SELENOW: pathway-derived functional interactions
Reactome functional interaction network. Organism: Homo sapiens.

- SELENOW is acted on by [expression control] EP300.